MNXR199790: D-lactate dehydrogenase (cytochrome)

Reaction: 2 H(+) + glyoxylate + 2 a reduced c-type cytochrome = glycolate + 2 an oxidized c-type cytochrome
Mass and charge balanced.
EC numbers: 1.1.2.4 (D-lactate dehydrogenase (cytochrome))

The same reaction in each source database:
- MetaCyc RXN-23099: glycolate + 2 an oxidized c-type cytochrome <=> glyoxylate + 2 a reduced c-type cytochrome + 2 H+
